Organism: Mus musculus
Source: TRRUST v2
Content: regulatory links found by sentence-based text mining and checked by hand

Activated targets (2):
- Pax5 (paired box 5): PMID 11124114
- Elf1 (E74 like ETS transcription factor 1): PMID 9056772

Repressed targets (2):
- Gbx2 (gastrulation brain homeobox 2): PMID 17166916
- Wnt7a (WNT family member 7A): PMID 9199358, 9362463

Transcription factor: En1 (engrailed 1)
